C1z-C5x:C1b-*:C1x+C1x+O1a-C1x+C1x+O5x
KEGG reaction class RC00664 (atom-type changes at the reaction centre, the different atoms and the matched atoms)

Substrate-product pairs
* Cyclohexanone / (1-Hydroxycyclohexan-1-yl)acetyl-CoA

Reactions
* (1-Hydroxycyclohexan-1-yl)acetyl-CoA <=> Acetyl-CoA + Cyclohexanone (R02232)
